MNXR192857: reaction in the MetaNetX namespace

Reaction: FADH2 (MNXM1105762) + ochratoxin B (MNXM1106714) + 2 H(+) (MNXM1) + O2 (MNXM735438) + chloride (MNXM735978) = FAD (MNXM1364149) + ochratoxin A (MNXM65252) + 2 H2O (WATER)
Mass and charge balanced.
Compounds:
- FADH2 (MNXM1105762; chebi:58307), C27H33N9O15P2, charge -2, SMILES CC1=CC2=C(C=C1C)N(C[C@H](O)[C@H](O)[C@H](O)COP(=O)([O-])OP(=O)([O-])OC[C@H]1O[C@@H](N3C=NC4=C3N=CN=C4N)[C@H](O)[C@@H]1O)C1=C(N2)C(=O)NC(=O)N1
- ochratoxin B (MNXM1106714; chebi:141524), C20H19NO6, charge 0, SMILES C[C@@H]1CC2=CC=C(C(=O)N[C@@H](CC3=CC=CC=C3)C(=O)O)C(O)=C2C(=O)O1
- H(+) (MNXM1; mnx:PROTON), H, charge 1, SMILES [H+]
- O2 (MNXM735438; chebi:15379), O2, charge 0, SMILES O=O
- chloride (MNXM735978; chebi:17996), Cl, charge -1, SMILES [Cl-]
- FAD (MNXM1364149; chebi:57692), C27H33N9O15P2, charge 0, SMILES CC1=CC2=C(C=C1C)N(C[C@H](O)[C@H](O)[C@H](O)COP(=O)(O)OP(=O)(O)OC[C@H]1O[C@@H](N3C=NC4=C3N=CN=C4N)[C@H](O)[C@@H]1O)C1=NC(=O)NC(=O)C1=N2
- ochratoxin A (MNXM65252; chebi:166829), C20H17ClNO6, charge -1, SMILES C[C@@H]1CC2=C(Cl)C=C(C(=O)N[C@@H](CC3=CC=CC=C3)C(=O)[O-])C(O)=C2C(=O)O1
- H2O (WATER; mnx:WATER), H2O, charge 0, SMILES [H]O[H]
EC numbers: 1.14.19.M30

The same reaction in each source database:
- MetaCyc RXN-21095: ochratoxin B + chloride + dioxygen + FADH2 => ochratoxin A + 2 H2O + FAD
